Spast (MGI:MGI:1858896)
GO-CAM causal activity model. Organism: Mus musculus.

Annotated activities:
- Spast acts causally upstream of or within microtubule severing [mutant phenotype: PMID 20530212]
Other statements:
- Spast (located in cytoplasm) [sequence orthology: GO_REF:0000008]
- Spast (located in cytoplasmic vesicle) [sequence orthology: GO_REF:0000008]
- Spast (located in microtubule cytoskeleton) [direct assay: PMID 20530212]
- Spast (located in nucleus) [direct assay: PMID 12490534]